bicalutamide
Gallus gallus, Comparative Toxicogenomics Database, MeSH C053541

Interactions in context:
- bicalutamide inhibits the reaction [[6-fluorotestosterone co-treated with Norgestrel] binds to and results in increased activity of AR protein] (PMID 33049310)
- bicalutamide inhibits the reaction [Testosterone results in increased activity of AR protein] (PMID 26318274)
- bicalutamide binds to and results in increased activity of ESR1 protein (PMID 33049310)
